Pathway figure: PDA cells have a remarkable ability to adapt to nutrient fluctuations and targeted therapies
Paper: The plasticity of pancreatic cancer metabolism in tumor progression and therapeutic resistance. Douglas E. Biancur, et al. Biochim Biophys Acta Rev Cancer. 2018 Aug;1870(1):67-75. PMC6345383, F2
Automatic matches of the figure's words to Homo sapiens gene names (unchecked): ME1, MDH1, GOT1, GLS, GOT2
Automatic matches of the figure's words to Mus musculus gene names (unchecked): Me1, Mdh1, Got1, Gls, Got2

Caption: PDA cells have a remarkable ability to adapt to nutrient fluctuations and targeted therapies. For example, PDA cells can rapidly adapt to GLS inhibition (GLSi) through multiple mechanisms of metabolic rewiring. Blocking the conversion of glutamine to glutamate perturbs redox balance in PDA cells by disrupting the initial steps of the non-canonical glutamine pathway that generates NADPH. One means by which PDA overcomes GLSi is by upregulating cellular reactions that generate glutamate bypassing the need for GLS activity (lower red box). Scavenging by macropinocytosis (blue membrane protrusion) and recycling by autophagy (dark blue forming phagophore) of macromolecules through the lysosome (dark blue circle, red dots) can also generate glutamate to fuel PDA metabolism downstream of GLS. Another means of adaptation is by directly upregulating metabolic reactions that restore reducing potential of the cell (upper red box). The plasticity of PDA metabolism allows for adaption at multiple levels making the cells exceptionally resistant to microenvironmental or therapeutic induced changes in nutrients.
